MEN1 (multiple endocrine neoplasia I)
Signalling relations curated in SPIKE. Organism: Homo sapiens.

- Member of: MLL1/2-COMPASS (complex)
- Upstream: ATM regulates (effect not stated) MEN1 by phosphorylation [Matsuoka 2007, PMID 17525332]
- Upstream: KMT2A activates (+) the regulation of HOXC6 by MEN1 by methylation, acting on MEN1. By H3K4 methylation [Hughes 2004, PMID 14992727]
- Upstream: KMT2A activates (+) the regulation of HOXC8 by MEN1 by methylation, acting on MEN1 [Hughes 2004, PMID 14992727]
- Upstream: KMT2A activates (+) the regulation of HOXC9 by MEN1 by methylation, acting on MEN1. By H3K4 methylation [Hughes 2004, PMID 14992727]
- Downstream: MEN1 activates (+) HOXC6 by transcription regulation [Hughes 2004, PMID 14992727]
- Downstream: MEN1 activates (+) HOXC8 by transcription regulation [Hughes 2004, PMID 14992727]
- Downstream: MEN1 activates (+) HOXC9 by transcription regulation [Hughes 2004, PMID 14992727]
- Downstream: MEN1 inhibits (-) TERT by transcription regulation [Lin 2003, PMID 12837246]
- Downstream: MEN1 inhibits (-) DBF4 by physical interaction [Balogh 2006, PMID 16997566]
- Downstream: MEN1 activates (+) the regulation of CDKN2C by KMT2A by transcription regulation, acting on KMT2A [Balogh 2006, PMID 16997566]
- Downstream: MEN1 activates (+) the regulation of CDKN1B by KMT2A by transcription regulation, acting on KMT2A [Balogh 2006, PMID 16997566]
- Downstream: MEN1 inhibits (-) JUND by physical interaction [Balogh 2006, PMID 16997566] [Agarwal 1999, PMID 9989505]
- Interacts with: dsDNA (CHIP) [PMID 15331604]; VIM (IP) [PMID 12169273, 16713569]; SMAD1 (IP) [PMID 15150273]; SMAD3 (IP) [PMID 16189514, 16997566]; SMAD5 (IP) [PMID 15150273]; RPA2 (IP) [PMID 16189514, 16997566]; JUND (IP) [PMID 16997566]; RPRM (Y2H) [PMID 17145710, 17353931]; FANCD2 (IP) [PMID 16997566]; MYH9 (Y2H) [PMID 14508515, 17145710]; KMT2A (Y2H) [PMID 15199122, 17145710, 19075677]; HDAC1 (IP) [PMID 16997566]; NFkB (IP) [PMID 16997566]; HCFC2 (Y2H) [PMID 17145710]; NFKB1 (IP) [PMID 16713569, 16997566]; NME1 (IP) [PMID 16997566]; SIN3A (IP) [PMID 16997566]; RUNX2 (IP) [PMID 15150273]; GFAP (IP) [PMID 12169273, 16189514]; RELA (IP) [PMID 11526476, 16713569]